Organism: Homo sapiens

## Subunits
DNA ligase 4 (LIG4, UniProt P49917), EC 6.5.1.1. Efficiently joins single-strand breaks in a double-stranded polydeoxynucleotide in an ATP-dependent reaction. Involved in DNA non-homologous end joining (NHEJ) required for double-strand break repair and V(D)J recombination. The LIG4-XRCC4 complex is responsible for the NHEJ ligation step, and XRCC4 enhances the joining activity of LIG4. Binding of the LIG4-XRCC4 complex to DNA ends is dependent on the assembly of the DNA-dependent protein kinase complex DNA-PK to these DNA ends.
DNA repair protein XRCC4 (XRCC4, UniProt Q13426). Involved in DNA non-homologous end joining (NHEJ) required for double-strand break repair and V(D)J recombination. Binds to DNA and to DNA ligase IV (LIG4). The LIG4-XRCC4 complex is responsible for the NHEJ ligation step, and XRCC4 enhances the joining activity of LIG4. Binding of the LIG4-XRCC4 complex to DNA ends is dependent on the assembly of the DNA-dependent protein kinase complex DNA-PK to these DNA ends.

Enzyme or complex: DNA ligase IV-XRCC4 complex